Regulon: NrtR regulon
Organism: Streptococcus mitis B6
Source: RegPrecise 3
Regulator type: Transcription factor
Regulation mode: repressor
Size: 3 genes in 1 operons
Method: comparative genomics reconstruction; positions are relative to the first gene's start codon
Biological process: NAD biosynthesis
Effector: Adenosine diphosphate ribose
Regulator family: NrtR
Regulator locus tag: smi_2042
Regulog: NrtR - Streptococcaceae

Regulated operons:
- nadR-pnuC-nrtR. Sites: ATAAAAAATAATAAAAACCTA at -84 (score 4.9); ATAGTTTATAATAAAAATATC at -47 (score 6.9). Genes: nadR (smi_2044): Nicotinamide-nucleotide adenylyltransferase, NadR family (EC 2.7.7.1) / Ribosylnicotinamide kinase (EC 2.7.1.22); pnuC (smi_2043): Ribosyl nicotinamide transporter, PnuC-like; nrtR (smi_2042): NAD biosynthesis transcriptional regulator NrtR, NrtR family.
